# NMN(+)
Type: small molecule
Organism: Homo sapiens
Identifier: CHEBI:14648

Curated causal relations that act on it:
1. CD38 (ADP-ribosyl cyclase/cyclic ADP-ribose hydrolase 1) down-regulates the quantity of NMN(+) (small molecule) by chemical modification.
  Evidence (PMID 18626062; Homo sapiens): CD38 is also able to catalyze the degradation of the NAD precursor nicotinamide mono-nucleotide (NMN) into nicotinamide